Pathway: lipoprotein biosynthesis (signal peptide cleavage)
Organism: Rhizorhabdus wittichii (strain DSM 6014 / CCUG 31198 / JCM 15750 / NBRC 105917 / EY 4224 / RW1) (Sphingomonas wittichii)

Class: Protein modification

Member: Lipoprotein signal peptidase, gene lspA (Swit_3783), UniProt A5VCW2, EC 3.4.23.36
  Release of signal peptides from bacterial membrane prolipoproteins. Hydrolyzes -Xaa-Yaa-Zaa-|-(S,diacylglyceryl)Cys-, in which Xaa is hydrophobic (preferably Leu), and Yaa (Ala or Ser) and Zaa (Gly or Ala) have small, neutral side chains.
  Location: Cell inner membrane; Multi-pass membrane protein
  Evidence for the pathway: by sequence model
